Oxidative Phosphorylation in Escherichia coli O157:H7 str. Sakai
Subsystem of iECs_1301, a genome-scale metabolic model of Escherichia coli O157:H7 str. Sakai. It holds 51 reactions and 90 genes.

reaction | equation | compartment | EC | gene rule | PMID
ATPS4rpp: ATP synthase (four protons for one ATP) (periplasm) | ADP [cytosol] + 4 H+ [periplasm] + Phosphate [cytosol] <=> ATP [cytosol] + H2O [cytosol] + 3 H+ [cytosol] | several | 3.6.3.14 | ((ECs4678 and ECs4679 and ECs4680) and (ECs4673 and ECs4674 and ECs4675 and ECs4676 and ECs4677) and ECs4681) or ((ECs4678 and ECs4679 and ECs4680) and (ECs4673 and ECs4674 and ECs4675 and ECs4676 and ECs4677)) | -
CRNBTCT: Gamma-butyrobetainyl-CoA: carnitine CoA transferase | Gamma-butyrobetainyl-CoA + L-Carnitine <=> L-Carnitinyl-CoA + Gamma-butyrobetaine | cytosol | 2.8.3.21 | ECs0041 | -
CRNCAR: Carnitine-CoA racemase | L-Carnitinyl-CoA <=> D-carnitinyl-CoA | cytosol | 5.1.1 | ECs0039 | -
CRNCBCT: Crotonobetainyl-CoA: carnitine CoA transferase | L-Carnitine + Crotonobetainyl-CoA <=> L-Carnitinyl-CoA + Crotonobetaine | cytosol | 2.8.3.21 | ECs0041 | -
CRNCDH: Carnityl-CoA dehydratse | L-Carnitinyl-CoA <=> Crotonobetainyl-CoA + H2O | cytosol | 4.2.1.149 | ECs0039 | -
CTBTCAL2: Crotonobetaine-CoA Ligase | ATP + Coenzyme A + Crotonobetaine => ADP + Crotonobetainyl-CoA + Phosphate | cytosol | - | ECs0040 | -
CRNCAL2: Carnitine-CoA Ligase | ATP + Coenzyme A + L-Carnitine => ADP + L-Carnitinyl-CoA + Phosphate | cytosol | - | ECs0040 | -
CRNDCAL2: D-Carnitine-CoA Ligase | ATP + Coenzyme A + D-Carnitine => ADP + D-carnitinyl-CoA + Phosphate | cytosol | - | ECs0040 | -
CYTBDpp: Cytochrome oxidase bd (ubiquinol-8: 2 protons) (periplasm) | 2 H+ [cytosol] + 0.5 O2 [cytosol] + Ubiquinol-8 [cytosol] => H2O [cytosol] + 2 H+ [periplasm] + Ubiquinone-8 [cytosol] | several | - | (ECs1134 and ECs1135) or (ECs0768 and ECs0769) | -
CYTBO3_4pp: Cytochrome oxidase bo3 (ubiquinol-8: 4 protons) (periplasm) | 4 H+ [cytosol] + 0.5 O2 [cytosol] + Ubiquinol-8 [cytosol] => H2O [cytosol] + 4 H+ [periplasm] + Ubiquinone-8 [cytosol] | several | - | ECs0483 and ECs0484 and ECs0485 and ECs0486 | -
G3PD5: Glycerol-3-phosphate dehydrogenase (ubiquinone-8) | Glycerol 3-phosphate + Ubiquinone-8 => Dihydroxyacetone phosphate + Ubiquinol-8 | cytosol | - | (ECs3126 and ECs3127 and ECs3128) or ECs4269 | -
GLCDpp: Glucose dehydrogenase (ubiquinone-8 as acceptor) (periplasm) | D-Glucose [periplasm] + H2O [periplasm] + Ubiquinone-8 [cytosol] => D-Gluconate [periplasm] + H+ [periplasm] + Ubiquinol-8 [cytosol] | several | - | ECs0128 or ECs0917 | -
HYD1pp: Hydrogenase (ubiquinone-8: 2 protons) (periplasm) | Hydrogen [cytosol] + 2 H+ [cytosol] + Ubiquinone-8 [cytosol] => 2 H+ [periplasm] + Ubiquinol-8 [cytosol] | several | - | (ECs1128 and ECs1129 and ECs1130) or (ECs3879 and ECs3880 and ECs3881 and ECs3882) or (ECs3575 and ECs3576 and ECs3349 and ECs3578 and ECs3579 and ECs3580) | -
FDH4pp: Formate dehydrogenase (quinone-8) (periplasm) | Formate [periplasm] + 2 H+ [cytosol] + Ubiquinone-8 [cytosol] => CO2 [periplasm] + H+ [periplasm] + Ubiquinol-8 [cytosol] | several | - | (ECs4818 and ECs4819 and ECs2078) or (ECs2078 and ECs2079 and ECs2080) | -
L_LACD2: L-Lactate dehydrogenase (ubiquinone) | L-Lactate + Ubiquinone-8 => Pyruvate + Ubiquinol-8 | cytosol | 1.1.2.3 | ECs4483 or (ECs0344 and ECs0345 and ECs0346) | -
POX: Pyruvate oxidase | H2O + Pyruvate + Ubiquinone-8 => Acetate + CO2 + Ubiquinol-8 | cytosol | - | ECs0957 | -
LDH_D2: D-lactate dehydrogenase | D-Lactate + Ubiquinone-8 => Pyruvate + Ubiquinol-8 | cytosol | - | ECs3020 | -
NADH16pp: NADH dehydrogenase (ubiquinone-8 & 3 protons) (periplasm) | 4 H+ [cytosol] + Nicotinamide adenine dinucleotide - reduced [cytosol] + Ubiquinone-8 [cytosol] => 3 H+ [periplasm] + Nicotinamide adenine dinucleotide [cytosol] + Ubiquinol-8 [cytosol] | several | 1.6.5.3 | ECs3160 and ECs3161 and ECs3162 and ECs3163 and ECs3164 and ECs3165 and ECs3166 and ECs3167 and ECs3168 and ECs3169 and ECs3170 and ECs3171 and ECs3172 | -
NADH5: NADH dehydrogenase (ubiquinone-8 ) | H+ + Nicotinamide adenine dinucleotide - reduced + Ubiquinone-8 => Nicotinamide adenine dinucleotide + Ubiquinol-8 | cytosol | - | ECs1487 | -
NADPHQR2: NADPH Quinone Reductase (Ubiquinone-8) | H+ + Nicotinamide adenine dinucleotide phosphate - reduced + Ubiquinone-8 => Nicotinamide adenine dinucleotide phosphate + Ubiquinol-8 | cytosol | - | ECs3910 | -
NADTRHD: NAD transhydrogenase | Nicotinamide adenine dinucleotide + Nicotinamide adenine dinucleotide phosphate - reduced => Nicotinamide adenine dinucleotide - reduced + Nicotinamide adenine dinucleotide phosphate | cytosol | 1.6.1.3, 1.6.1.2, 1.6.1.1 | ECs4891 or (ECs2308 and ECs2309) | -
NO3R1pp: Nitrate reductase (Ubiquinol-8) (periplasm) | 2 H+ [cytosol] + Nitrate [cytosol] + Ubiquinol-8 [cytosol] => H2O [cytosol] + 2 H+ [periplasm] + Nitrite [cytosol] + Ubiquinone-8 [cytosol] | several | - | (ECs2068 and ECs2069 and ECs1730 and ECs1729) or (ECs1729 and ECs1730 and ECs1731 and ECs1732) | -
NTRIR2x: Nitrite Reductase (NADH) | 5 H+ + 3 Nicotinamide adenine dinucleotide - reduced + Nitrite => 2 H2O + 3 Nicotinamide adenine dinucleotide + Ammonium | cytosol | 1.7.1.4, 1.7.1.15 | ECs4216 and ECs4217 | -
PPK2: Polyphosphate kinase | ATP + Diphosphate <=> ADP + Inorganic triphosphate | cytosol | - | ECs3363 | -
PPK: Polyphosphate kinase | ATP + Phosphate <=> ADP + Diphosphate | cytosol | - | ECs3363 | -
QMO2: Quinol monooxygenase (Ubiquinol-8) | 2 O2 + Ubiquinol-8 => 2 H+ + 2 Superoxide anion + Ubiquinone-8 | cytosol | - | ECs3911 | -
SUCDi: Succinate dehydrogenase (irreversible) | Ubiquinone-8 + Succinate => Fumarate + Ubiquinol-8 | cytosol | - | ECs0746 and ECs0747 and ECs0748 and ECs0749 | -
THD2pp: NAD(P) transhydrogenase (periplasm) | 2 H+ [periplasm] + Nicotinamide adenine dinucleotide - reduced [cytosol] + Nicotinamide adenine dinucleotide phosphate [cytosol] => 2 H+ [cytosol] + Nicotinamide adenine dinucleotide [cytosol] + Nicotinamide adenine dinucleotide phosphate - reduced [cytosol] | several | 1.6.1.1 | ECs2308 and ECs2309 | -
TRDR: Thioredoxin reductase (NADPH) | H+ + Nicotinamide adenine dinucleotide phosphate - reduced + Oxidized thioredoxin => Nicotinamide adenine dinucleotide phosphate + Reduced thioredoxin | cytosol | 1.8.1.9, 1.6.4.5 | (ECs4714 and ECs0973) or (ECs0973 and ECs3448) | -
CYTBD2pp: Cytochrome oxidase bd (menaquinol-8: 2 protons) (periplasm) | 2 H+ [cytosol] + Menaquinol 8 [cytosol] + 0.5 O2 [cytosol] => H2O [cytosol] + 2 H+ [periplasm] + Menaquinone 8 [cytosol] | several | - | ECs1134 and ECs1135 | -
G3PD6: Glycerol-3-phosphate dehydrogenase (menaquinone-8) | Glycerol 3-phosphate + Menaquinone 8 => Dihydroxyacetone phosphate + Menaquinol 8 | cytosol | - | ECs3126 and ECs3127 and ECs3128 | -
DMSOR1: Dimethyl sulfoxide reductase (Menaquinol 8) | Dimethyl sulfoxide + Menaquinol 8 => Dimethyl sulfide + H2O + Menaquinone 8 | cytosol | - | ECs0979 and ECs0980 and ECs0981 | -
HYD2pp: Hydrogenase (menaquinone8: 2 protons) (periplasm) | Hydrogen [cytosol] + 2 H+ [cytosol] + Menaquinone 8 [cytosol] => 2 H+ [periplasm] + Menaquinol 8 [cytosol] | several | - | (ECs1128 and ECs1129 and ECs1130) or (ECs3879 and ECs3880 and ECs3881 and ECs3882) | -
NO3R2pp: Nitrate reductase (Menaquinol-8) (periplasm) | 2 H+ [cytosol] + Menaquinol 8 [cytosol] + Nitrate [cytosol] => H2O [cytosol] + 2 H+ [periplasm] + Menaquinone 8 [cytosol] + Nitrite [cytosol] | several | - | (ECs2068 and ECs2069 and ECs1730 and ECs1729) or (ECs1729 and ECs1730 and ECs1731 and ECs1732) | -
FDH5pp: Formate Dehydrogenase (menaquinone-8) (periplasm) | Formate [periplasm] + 2 H+ [cytosol] + Menaquinone 8 [cytosol] => CO2 [periplasm] + H+ [periplasm] + Menaquinol 8 [cytosol] | several | - | (ECs2078 and ECs2079 and ECs2080) or (ECs4818 and ECs4819 and ECs2078) | -
DMSOR1pp: Dimethyl sulfoxide reductase (Menaquinol 8) (periplasm) | Dimethyl sulfoxide [periplasm] + Menaquinol 8 [cytosol] => Dimethyl sulfide [periplasm] + H2O [periplasm] + Menaquinone 8 [cytosol] | several | - | - | -
L_LACD3: L-Lactate dehydrogenase (menaquinone) | L-Lactate + Menaquinone 8 => Menaquinol 8 + Pyruvate | cytosol | 1.1.2.3 | ECs4483 or (ECs0344 and ECs0345 and ECs0346) | -
QMO3: Quinol monooxygenase (menaquinol 8) | Menaquinol 8 + 2 O2 => 2 H+ + Menaquinone 8 + 2 Superoxide anion | cytosol | - | ECs3911 | -
NADH10: NADH dehydrogenase (menaquinone-8 & 0 protons) | H+ + Menaquinone 8 + Nicotinamide adenine dinucleotide - reduced => Menaquinol 8 + Nicotinamide adenine dinucleotide | cytosol | - | ECs1487 | -
TMAOR1: Trimethylamine N-oxide reductase (menaquinol 8) | H+ + Menaquinol 8 + Trimethylamine N-oxide => H2O + Menaquinone 8 + Trimethylamine | cytosol | - | ECs0979 and ECs0980 and ECs0981 | -
NADH17pp: NADH dehydrogenase (menaquinone-8 & 3 protons) (periplasm) | 4 H+ [cytosol] + Menaquinone 8 [cytosol] + Nicotinamide adenine dinucleotide - reduced [cytosol] => 3 H+ [periplasm] + Menaquinol 8 [cytosol] + Nicotinamide adenine dinucleotide [cytosol] | several | 1.6.5.3 | ECs3160 and ECs3161 and ECs3162 and ECs3163 and ECs3164 and ECs3165 and ECs3166 and ECs3167 and ECs3168 and ECs3169 and ECs3170 and ECs3171 and ECs3172 | -
TMAOR1pp: Trimethylamine N-oxide reductase (menaquinol 8) (periplasm) | H+ [periplasm] + Menaquinol 8 [cytosol] + Trimethylamine N-oxide [periplasm] => H2O [periplasm] + Menaquinone 8 [cytosol] + Trimethylamine [periplasm] | several | - | ECs1151 and ECs1152 | -
NADPHQR3: NADPH Quinone Reductase (Menaquinone-8) | H+ + Menaquinone 8 + Nicotinamide adenine dinucleotide phosphate - reduced => Menaquinol 8 + Nicotinamide adenine dinucleotide phosphate | cytosol | - | ECs3910 | -
DMSOR2: Dimethyl sulfoxide reductase (Demethylmenaquinol 8) | 2-Demethylmenaquinol 8 + Dimethyl sulfoxide => 2-Demethylmenaquinone 8 + Dimethyl sulfide + H2O | cytosol | - | ECs0979 and ECs0980 and ECs0981 | -
G3PD7: Glycerol-3-phosphate dehydrogenase (demethylmenaquinone-8) | 2-Demethylmenaquinone 8 + Glycerol 3-phosphate => 2-Demethylmenaquinol 8 + Dihydroxyacetone phosphate | cytosol | 1.1.99.5 | ECs3126 and ECs3127 and ECs3128 | -
TMAOR2: Trimethylamine N-oxide reductase (demethylmenaquinol 8) | 2-Demethylmenaquinol 8 + H+ + Trimethylamine N-oxide => 2-Demethylmenaquinone 8 + H2O + Trimethylamine | cytosol | - | ECs0979 and ECs0980 and ECs0981 | -
HYD3pp: Hydrogenase (Demethylmenaquinone-8: 2 protons) (periplasm) | 2-Demethylmenaquinone 8 [cytosol] + Hydrogen [cytosol] + 2 H+ [cytosol] => 2-Demethylmenaquinol 8 [cytosol] + 2 H+ [periplasm] | several | 1.18.99.1 | (ECs1128 and ECs1129 and ECs1130) or (ECs3879 and ECs3880 and ECs3881 and ECs3882) | -
TMAOR2pp: Trimethylamine N-oxide reductase (demethylmenaquinol 8) (periplasm) | 2-Demethylmenaquinol 8 [cytosol] + H+ [periplasm] + Trimethylamine N-oxide [periplasm] => 2-Demethylmenaquinone 8 [cytosol] + H2O [periplasm] + Trimethylamine [periplasm] | several | - | ECs1151 and ECs1152 | -
NADH18pp: NADH dehydrogenase (demethylmenaquinone-8 & 3 protons) (periplasm) | 2-Demethylmenaquinone 8 [cytosol] + 4 H+ [cytosol] + Nicotinamide adenine dinucleotide - reduced [cytosol] => 2-Demethylmenaquinol 8 [cytosol] + 3 H+ [periplasm] + Nicotinamide adenine dinucleotide [cytosol] | several | 1.6.5.3 | ECs3160 and ECs3161 and ECs3162 and ECs3163 and ECs3164 and ECs3165 and ECs3166 and ECs3167 and ECs3168 and ECs3169 and ECs3170 and ECs3171 and ECs3172 | -
NADH9: NADH dehydrogenase (demethylmenaquinone-8 & 0 protons) | 2-Demethylmenaquinone 8 + H+ + Nicotinamide adenine dinucleotide - reduced => 2-Demethylmenaquinol 8 + Nicotinamide adenine dinucleotide | cytosol | - | ECs1487 | -
NADPHQR4: NADPH Quinone Reductase (2-Demethylmenaquinone-8) | 2-Demethylmenaquinone 8 + H+ + Nicotinamide adenine dinucleotide phosphate - reduced => 2-Demethylmenaquinol 8 + Nicotinamide adenine dinucleotide phosphate | cytosol | - | ECs3910 | -

Genes: ECs4678, ECs4679, ECs4680, ECs4673, ECs4674, ECs4675, ECs4676, ECs4677, ECs4681, ECs0041, ECs0040, ECs0039, ECs1134, ECs1135, ECs0768, ECs0769, ECs0483, ECs0484, ECs0485, ECs0486, ECs0979, ECs0980, ECs0981, ECs3126, ECs3127, ECs3128, ECs4269, ECs0128, ECs0917, ECs1128, ECs1129, ECs1130, ECs3879, ECs3880, ECs3881, ECs3882, ECs3575, ECs3576, ECs3349, ECs3578, ECs3579, ECs3580, ECs4818, ECs4819, ECs2078, ECs2079, ECs2080, ECs4483, ECs0344, ECs0345, ECs0346, ECs3020, ECs1487, ECs3160, ECs3161, ECs3162, ECs3163, ECs3164, ECs3165, ECs3166, ECs3167, ECs3168, ECs3169, ECs3170, ECs3171, ECs3172, ECs3910, ECs4891, ECs2308, ECs2309, ECs2068, ECs2069, ECs1730, ECs1729, ECs1731, ECs1732, ECs4216, ECs4217, ECs0957, ECs3363, ECs3911, ECs0746, ECs0747, ECs0748, ECs0749, ECs1151, ECs1152, ECs4714, ECs0973, ECs3448